enviPath rule 2-unsubstituted-3-Methyl-alkyl-CoA derivative > 2,3-Didehydroalkyl-CoA derivative: [H][C:2]([#6:5]([H])([H])([H]))([#1,#6:4])!@-[#6:1]([H])([H])-[#6:3](-[#8-:8])=[O:6]>>[#6:5]([H])([H])([H])\[#6:2](-[#1,#6:4])!@=[#6:1]\[#6:3](-[#8-:8])=[O:6]

[H][C:2]([#6:5]([H])([H])([H]))([#1,#6:4])!@-[#6:1]([H])([H])-[#6:3](-[#8-:8])=[O:6]
[#6:5]([H])([H])([H])\[#6:2](-[#1,#6:4])!@=[#6:1]\[#6:3](-[#8-:8])=[O:6]